Candidate Homo sapiens genes, from OCR of the figure and alias matching: NLK, CER1, APC, SMAD4, BAMBI, SOST, SIAH1, SKP1, CUL1, ELL, RHOA, ROCK2, INVS, RYK, EGF, SHE, PTEN, MTOR, MDM2

Caption: (A) Three WNT signaling pathways in glioma that WNT5A and WNT10B took part in. (B) The associated pathways of WNT5A and the 50 neighbor genes in glioma occurrence and progress.
Paper: Expression profiles and prognostic significance of WNT family members in glioma via bioinformatic analysis. Anqi Xu, et al. Biosci Rep. 2020 Mar 27;40(3):BSR20194255. PMC7103590, F8
Pathway figure: Expression profiles and prognostic significance of WNT family members in glioma via bioinformatic analysis
